Organism: Rattus norvegicus
Source: CORUM
Cell line: rat brain
Purification: mass spectrometry studies of complexes
Reference: PMID 16504945

Subunits (2):
- Syt1 (synaptotagmin 1): Synaptotagmin-1
- Kcna1 (potassium voltage-gated channel subfamily A member 1): Potassium voltage-gated channel subfamily A member 1

Complex: Kcna1-Syt1 complex
Proteomic analysis of rat brain Kv1.1 channels by affinity purification and nano-LC mass spectrometry showed that the Kv1.1 protein is assembled into complexes with a variety of molecules. Synaptotagmin P65, one of these proteins, was purified with Kv1.1 from CNS plasma membranes and identified by nano-LC mass spectrometry.
Synonyms: Kv1.1-Syt1 complex
Functions: plasma membrane; potassium channel complex
